toyocamycin phosphate (cpd23738) in ModelSEED biochemistry

formula C12H12N5O7P, charge -2, mass 371.0; SMILES N#Cc1cn([C@H]2O[C@H](COP(=O)([O-])[O-])[C@@H](O)[C@H]2O)c2ncnc(N)c12; InChIKey GLYAMNXJUPATCT-PPSWKLDYSA-L

MetaCyc CPD-13100

Formed in:
- 2-({5-cyano-7-[(1S,2S,3R,4R)-2,3-dihydroxy-4-[(phosphonatooxy)methyl]cyclopentyl]-3H,4H-pyrrolo[2,3-d]pyrimidin-4-yl}amino)butanedioate <=> Fumarate + toyocamycin phosphate (rxn22471, EC 4.3.2.-)
Consumed in:
- H2O + toyocamycin phosphate => Phosphate + ahygroscopin-B (rxn22472, EC 3.1.3.-)